Category: Choriocarcinoma cells
Organism: Homo sapiens
Source: UniProt tissue, tissue

Members (4):
- INSL4, KISS1, KISS1R, PLAC4